Lipoprotein biosynthesis (diacylglyceryl transfer) in Chlamydia trachomatis serovar D (strain ATCC VR-885 / DSM 19411 / UW-3/Cx)

Class: Protein modification

Member: Phosphatidylglycerol--prolipoprotein diacylglyceryl transferase, gene lgt (CT_252), UniProt O84254, EC 2.5.1.145
  L-cysteinyl-[prolipoprotein] + a 1,2-diacyl-sn-glycero-3-phospho-(1'-sn-glycerol) = an S-1,2-diacyl-sn-glyceryl-L-cysteinyl-[prolipoprotein] + sn-glycerol 1-phosphate + H(+) [RHEA:56712]
  Location: Cell inner membrane; Multi-pass membrane protein
  Function: Catalyzes the transfer of the diacylglyceryl group from phosphatidylglycerol to the sulfhydryl group of the N-terminal cysteine of a prolipoprotein, the first step in the formation of mature lipoproteins.
  Evidence for the pathway: by sequence model
